Organism: Homo sapiens

Regulation collected from pathway and interaction resources:
- AR (Androgen receptor) regulates transcription of [this gene product] [HTRIdb; PMID 20610535]
- FOXP3 (Forkhead box protein P3) regulates transcription of [this gene product] [HTRIdb; PMID 20554955]

Intercellular roles and location: intracellular, transmembrane

Target: DHRS9
Identifier: Q9BPW9
Protein name: Dehydrogenase/reductase SDR family member 9